Macrophage Gene Expression Associated with Remodeling of the Prepartum Rat Cervix: Microarray and Pathway Analyses
Macrophage Gene Expression Associated with Remodeling of the Prepartum Rat Cervix: Microarray and Pathway Analyses. Abigail E. Dobyns, et al. PLoS One. 2015;10(3):e0119782. PMC4374766, F5

Network includes Mφ genes exclusively regulated in the cervix from D21 rats and those regulated in both in D21 prepartum and NP groups, as well as known key molecules. Red signifies up-regulated genes and green indicates down-regulated expression. IPA drawn lines predicted activation (orange) or inhibition (blue) of gene expression between key molecules. Other lines indicate no known relationship (black) or uncertainty about relationship (yellow). Color intensity indicates relative expression based upon p-value or prediction intensity. Groups of genes are clustered into Inflammation, Extracellular matrix, or Signaling based on annotations provided by IPA.

Text mining of the figure suggests these Homo sapiens genes: HVCN1, BDKRB2, TLR7, IFIT3, NOSTRIN, PRKAR2A, PCDH7, PIGR, IKBKE, SPTBN2, CCR7, CCR2, PGR, HMGCS2, MATK, CLOCK, MAP3K8, BTK, SAP25, EGR4, FLT3, FOSB, SRD5A1, SLA, HAS2, PRKCB, CMTM3, PTPRC, ACHE, MRC1, PGF, MMP17, RIN3, DLX3, TP63, HSPB1, ARL11, MAPT, EPB41L3, ITGB3, PRKCG, RHOB, PLEK, MATN2, SERPINE1, HCLS1, FERMT3, ITGB7, TRIM29
